Regulator: LCN2 (lipocalin 2)
Species: Homo sapiens
Database: CollecTRI2
Regulator class: other regulator or complex
Content: signed links from curated resources and from text mining of abstracts (ExTRI2); counts in brackets are statements of an increase or a decrease

Targets with no sign in the literature, given a positive sign by the database's default rules (1):
- SLC22A17 (solute carrier family 22 member 17): Pavlidis2021; PMID 19229297
